CKS1 (SGD:S000000339)
GO-CAM causal activity model. Organism: Saccharomyces cerevisiae S288C.

Annotated activities:
- CKS1 has enzyme-substrate adaptor activity; input CPX-1702; input SIC1 [direct assay, mutant phenotype: PMID 24186063]
- CKS1 has enzyme-substrate adaptor activity; input CDC6; input CPX-1702 [direct assay, mutant phenotype: PMID 24186063]
- CKS1 has enzyme-substrate adaptor activity; input CDC28; input SWE1 [direct assay, mutant phenotype: PMID 24186063]
- CKS1 has histone binding [direct assay: PMID 20855529]
- CKS1 acts in positive regulation of transcription by RNA polymerase II [direct assay, mutant phenotype: PMID 15629725, PMID 20516216]
- CKS1 acts in regulation of mitotic cell cycle [mutant phenotype: PMID 2664468, PMID 8491379]
- CKS1 has phosphothreonine residue binding; input SIC1 [direct assay: PMID 24186063]
- CKS1 has phosphothreonine residue binding; input CDC6 [direct assay: PMID 24186063]
- CKS1 has phosphothreonine residue binding; input SWE1 [direct assay: PMID 24186063]
- CKS1 has protein kinase activator activity [direct assay: PMID 10913169]
- CKS1 has ubiquitin binding [direct assay: PMID 17198374]
Other statements:
- CKS1 (located in cytoplasm) [high throughput direct assay: PMID 14562095]
- CKS1 (located in nucleus) [high throughput direct assay: PMID 14562095]
- CKS1 (part of cyclin-dependent protein kinase holoenzyme complex) [direct assay: PMID 2664468]